Relations between molecules in a Homo sapiens pathway from PathBank.
Pathway Commons derived these pairs by rule from the database's reactions. Any PMIDs belong to those reactions, and may not test the pair.

- SLC28A1 catalyses a step that precedes the step catalysed by TYMP.
- phosphate(3-) is consumed under control of TYMP.
- capecitabine is consumed under control of CDA; CES1 [PMID 15687373].
- doxifluridine is consumed under control of TYMP [PMID 21804305].
- Each of phosphate(3-), doxifluridine is used to produce 5-deoxy-alpha-D-ribose 1-phosphate, 5-fluorouracil.
- capecitabine is used to produce Lapidosin, doxifluridine.
- Each of CDA, CES1 controls production of Lapidosin, doxifluridine.
- TYMP controls production of 5-deoxy-alpha-D-ribose 1-phosphate, 5-fluorouracil.
- phosphate(3-) reacts with doxifluridine.
- SLC28A1 controls transport of the chemical sodium(1+) [PMID 9124315]; doxifluridine.

Genes (4): CDA, CES1, SLC28A1, TYMP
Small molecules (7): 5-deoxy-alpha-D-ribose 1-phosphate; 5-fluorouracil; Lapidosin; capecitabine; doxifluridine; phosphate(3-); sodium(1+)

Pathway: Capecitabine Action Pathway